# PhnR regulon

Organism: Vibrio cholerae O1 biovar eltor str. N16961
Source: RegPrecise 3
Regulator type: Transcription factor
Regulation mode: repressor
Size: 8 genes in 3 operons
Method: comparative genomics reconstruction; positions are relative to the first gene's start codon

Regulated operons:
- phnW-COG0160-phnX. Sites: AATTTGGTATGTACCAGAAT at -224 (score 5.7); TTATTGGTATAGTCCAAAAA at -28 (score 5.2). Genes: phnW (VCA0604): 2-aminoethylphosphonate:pyruvate aminotransferase (EC 2.6.1.37); COG0160 (VCA0605): 4-aminobutyrate aminotransferase and related aminotransferases; phnX (VCA0606): 2-phosphonoacetaldehyde hydrolase (EC 3.11.1.1).
- phnT-phnU-phnR-VCA0599. Site: ATTTTGGACTATACCAAATT at 6 (score 5.7). Genes: phnT (VCA0602): 2-aminoethylphosphonate ABC transporter, ATP-binding protein (TC 3.A.1.9.1); phnU (VCA0601): 2-aminoethylphosphonate ABC transporter, permease protein I (TC 3.A.1.9.; phnR (VCA0600): 2-aminoethylphosphonate utilization regulator, GntR family; VCA0599: Permease of the drug/metabolite transporter (DMT) superfamily.
- phnS. Sites: TTTTTGGACTATACCAATAA at -223 (score 5.2); ATTCTGGTACATACCAAATT at -27 (score 5.7). Genes: phnS (VCA0603): 2-aminoethylphosphonate ABC transporter, periplasmic binding component (TC 3.A.1.9.1).

Biological process: Phosphonate utilization; 2-aminoethylphosphonate utilization
Regulator family: GntR/Others
Regulator locus tag: VCA0600
Regulog: PhnR - Vibrionales
